adhesion G protein-coupled receptor L3
KEGG ortholog K04594
Symbol: ADGRL3, LPHN3

## Functional classification
  KEGG Orthology (KO) > Brite Hierarchies > Protein families: metabolism > Peptidases and inhibitors
  KEGG Orthology (KO) > Brite Hierarchies > Protein families: signaling and cellular processes > G protein-coupled receptors
  Peptidases and inhibitors > Mixed peptidases > Family P2
  G protein-coupled receptors > Adhesion receptor family > Latrophilin

## Genes in model organisms
  Homo sapiens (human): ADGRL3
  Mus musculus (house mouse): Adgrl3
  Rattus norvegicus (rat): Adgrl3
  Danio rerio (zebrafish): 101882941, adgrl3.1

## References
  Ichtchenko K et al. A novel ubiquitously expressed alpha-latrotoxin receptor is a member of the CIRL family of G-protein-coupled receptors. J Biol Chem 274:5491-8 (1999) doi:10.1074/jbc.274.9.5491
